Silencing of Long Non-coding RNA HOTTIP Reduces Inflammation in Rheumatoid Arthritis by Demethylation of SFRP1
Silencing of Long Non-coding RNA HOTTIP Reduces Inflammation in Rheumatoid Arthritis by Demethylation of SFRP1. Xumin Hu, et al. Mol Ther Nucleic Acids. 2020 Mar 6;19:468-481. PMC6948255, Figure 6

HOTTIP Promotes SFRP1 Promoter Methylation by Recruiting Dnmt3b through Which HOTTIP Inhibits SFRP1 and Activates the Wnt Signaling Pathway, Thereby Inducing the Production of Inflammatory Factors and Enhancing the Proliferative and Migratory Abilities of RASFs

Candidate Homo sapiens genes, from OCR of the figure and alias matching: CTNNB1, CCND1, MMP3, HOTTIP, SFRP1
